Erythritol (NF)
KEGG drug D08915

[Properties]
  Formula: C4H10O4
  Exact mass: 122.0579
  Mol weight: 122.12

[Efficacy]
  Pharmaceutic aid (sweetener)

[Comment]
  Same as: C00503

[Cross-references]
  CAS: 149-32-6
  PubChem: 96025598
  PDB-CCD: MRY[PDBj]
  LigandBox: D08915
  NIKKAJI: J43.360H
